CDC42EP2
Organism: Homo sapiens
Identifier: O14613
Protein name: Cdc42 effector protein 2

Regulation collected from pathway and interaction resources:
- MAPK1 (Mitogen-activated protein kinase 1) acts on CDC42EP2 [SIGNOR, iPTMnet; PMID 22028470]
- Signalling regulators without a cited paper, each acts on CDC42EP2: NEK2 [PhosphoPoint]
- Phosphorylation at Ser101 by MAPK1 [SIGNOR; PMID 22028470]
- Binding partners, no direction known: CASS4 [HuRI, IntAct; PMID 31413325, 32296183]; CDC42 [HINT, HPRD, HuRI, IntAct, Lit-BM-17, SPIKE; PMID 10490598, 11035016, 31478661, 20936779, 21988832, 25416956, 32296183]; NME7 [HuRI, IntAct; PMID 25416956, 32296183]; RHOQ [HPRD, Lit-BM-17; PMID 10490598]

Intercellular roles and location: intracellular